MNXR177614: 3-(beta-D-galactosyl)-1,2-diacyl-sn-glycerol:3-(beta-D-galactosyl)-1,2-diacyl-sn-glycerol beta-D-galactosyltransferase

Reaction: DIACYLGLYCEROL + Galactosyl-galactosyl-diacyl-glycerols = 2 D-Galactosyl-12-diacyl-glycerols
Mass and charge balanced.
EC numbers: 2.4.1.184 (galactolipid galactosyltransferase)

The same reaction in each source database:
- ModelSEED rxn25955 (3-(beta-D-galactosyl)-1,2-diacyl-sn-glycerol:3-(beta-D-galactosyl)-1,2-diacyl-sn-glycerol beta-D-galactosyltransferase; 3-(beta-D-galactosyl)-1,2-diacyl-sn-glycerol:mono-3-(beta-D-galactosyl)-1,2-diacyl-sn-glycerol beta-D-galactosyltransferase; DGDG synthase (ambiguous); GGGT; RXN-9977.c; digalactosyldiacylglycerol synthase (ambiguous); galactolipid galactosyltransferase; galactolipid-galactolipid galactosyltransferase; galactolipid:galactolipid galactosyltransferase; interlipid galactosyltransferase): 2 D-Galactosyl-12-diacyl-glycerols = DIACYLGLYCEROL + Galactosyl-galactosyl-diacyl-glycerols
